BLOC1S2 (biogenesis of lysosomal organelles complex-1, subunit 2)
Signalling relations curated in SPIKE. Organism: Homo sapiens.

Interacts with: IFT57 (Y2H) [PMID 18188704]; BLOC1S1 (Y2H) [PMID 15102850, 17145710]; BLOC1S4 (Y2H) [PMID 17145710]; BLOC1S5 (Y2H) [PMID 17145710]; DTNBP1 (Y2H) [PMID 15102850, 17145710]; SNAPIN (Y2H) [PMID 15102850, 17145710]; BLOC1S2 [PMID 15102850]; BLOC1S2 [PMID 15102850]; BLOC1S6 (Y2H) [PMID 15102850, 17145710]; GTPBP3 (IP) [PMID 16713569]; BLOC1S3 (Y2H) [PMID 15102850, 17145710]